Thiacetazone, an Antitubercular Drug that Inhibits Cyclopropanation of Cell Wall Mycolic Acids in Mycobacteria
Thiacetazone, an Antitubercular Drug that Inhibits Cyclopropanation of Cell Wall Mycolic Acids in Mycobacteria. Anuradha Alahari, et al. PLoS One. 2007;2(12):e1343. PMC2147073, F8

The generation of α- and the oxygenated mycolic acids is considered to follow to two independent pathways. A common, di-unsaturated precursor, Y, is envisaged for the two pathways. Y is subsequently transformed into α-mycolic acids by the action of the MmaA2 and PcaA that modify the distal or proximal double bond, respectively. Action of MmaA4 commits Y to the pathway for the oxygenated mycolic acids, by producing the precursor X. MmaA3, which is required for generation of methoxy-mycolic acids in M. tb is inactive in M. bovis BCG Pasteur due to the presence of a point mutation . The proximal double bond is modified by the CmaA2 (and MmaA2) or PcaA to generate trans- or cis-cyclopropanated derivatives, respectively. In the presence of TAC, all the CMASs mentioned above are inhibited, except for MmaA4. Due to inhibition of MmaA2, excess of Y is diverted to MmaA4 leading to generation of X, which accumulates due to lack of activities of CmaA2 and MmaA2. SRI-224 appears to affect MmaA4 to a certain degree, leading to accumulation Y in addition to X. (For simplicity, only the meromycolyl moiety of mycolates has been depicted).
